Compound: 4-Hydroxy-2-methyl-3-oxo-4-[(2E,6E)-farnesyl]-3,4-dihydroquinoline 1-oxide
KEGG compound C21141

[Properties]
Formula: C25H33NO3
Exact mass: 395.2460
Mol weight: 395.53

[Reactions]
3,4-Dihydroxy-2-methy-4-[(2E,6E)-farnesyl]-3,4-dihydroquinoline 1-oxide + NAD+ <=> 4-Hydroxy-2-methyl-3-oxo-4-[(2E,6E)-farnesyl]-3,4-dihydroquinoline 1-oxide + NADH + H+ (R11147, EC 1.1.1.394)
Aurachin B + NAD+ + H2O <=> 4-Hydroxy-2-methyl-3-oxo-4-[(2E,6E)-farnesyl]-3,4-dihydroquinoline 1-oxide + NADH + H+ (R11149, EC 1.1.1.394)
Aurachin C + NADH + H+ + Oxygen <=> 4-Hydroxy-2-methyl-3-oxo-4-[(2E,6E)-farnesyl]-3,4-dihydroquinoline 1-oxide + NAD+ + H2O (R11382, EC 1.14.13.222)
Aurachin C + NADPH + H+ + Oxygen <=> 4-Hydroxy-2-methyl-3-oxo-4-[(2E,6E)-farnesyl]-3,4-dihydroquinoline 1-oxide + NADP+ + H2O (R11383, EC 1.14.13.222)
Aurachin C epoxide <=> 4-Hydroxy-2-methyl-3-oxo-4-[(2E,6E)-farnesyl]-3,4-dihydroquinoline 1-oxide (R11386, EC 1.14.13.222)

[Pathways]
Biosynthesis of various antibiotics (map00998)
Metabolic pathways (map01100)
Biosynthesis of secondary metabolites (map01110)

[Modules]
Aurachin biosynthesis, anthranilate => aurachin A (M00848)

[Cross-references]
PubChem: 313046621
